SynGO synapse annotation of Dnm3
GO-CAM causal activity model. Organism: Mus musculus.
Rationale: Figure 1A. The authors use validated dynamin 3 antibodies (figure 1E and supplemental figure 1) to localize dynamin 3 to the presynaptic nerve terminal. This is performed in mouse spinal cord (synapses on ventral horn motor neurons). The resolution of this figure is only sufficient to say presynaptic, but coupled with BP data from this paper covered under ticket 676 I assigned this GO to endocytic zone.. Experimental description: From the legend for figure 1, "Comparative analysis of dynamin 1 and 3 in the brain and generation of dynamin 3 KO mice".
Gene products: Dnm3

Annotated activities:
1. activity of Dnm3 [confocal microscopy, immunodetection assay: PMID 21689597]
   occurs in: presynapse (part of spinal cord) [PMID 21689597]